TAT3 Scer plasma membrane tyrosine permease
GO-CAM causal activity model. Organism: Saccharomyces cerevisiae S288C.
Gene products: S000124112

Activities:
1. L-tyrosine transmembrane transporter activity, enabled by S000124112 [PMID 17825063]
   occurs in: plasma membrane [PMID 17825063]
   part of: tyrosine transport [PMID 17825063]
Other statements:
- S000124112 (located in cytoplasm) [PMID 17825063]